# Nedocromil
KEGG compound C07255

[Properties]
* Formula: C19H17NO7
* Exact mass: 371.1005
* Mol weight: 371.34

[Comment]
* Same as: D05129

[Cross-references]
* CAS: 69049-73-6
* PubChem: 9464
* ChEBI: 7492
* NIKKAJI: J32.507D
